Curated chemical-gene interactions, Comparative Toxicogenomics Database
Organism: Homo sapiens

The compound results in decreased activity of protein:
- CYP2D6, CYP3A4 (PMID 11124226)

Interactions in context:
- [CYP2C8 protein results in increased metabolism of Chloroquine] which results in increased abundance of the compound (PMID 12756207, 12967198)
- Quercetin inhibits the reaction [[CYP2C8 protein results in increased metabolism of Chloroquine] which results in increased abundance of the compound] (PMID 12967198)
- [CYP2D6 protein results in increased metabolism of Chloroquine] which results in increased abundance of the compound (PMID 12756207)
- [CYP3A4 protein results in increased metabolism of Chloroquine] which results in increased abundance of the compound (PMID 12756207)

Compound: desethylchloroquine (MeSH C007278)
